Pathway: CTP biosynthesis via de novo pathway
Organism: Chlamydia felis (strain Fe/C-56) (Chlamydophila felis)

Class: Pyrimidine metabolism

Sub-pathway: UDP from UMP (UMPK route)
Step 1 of 1: Uridylate kinase, gene pyrH (CF0961), UniProt Q252Q5, EC 2.7.4.22
  UMP + ATP = UDP + ADP [RHEA:24400]
  Regulation: Inhibited by UTP.
  Location: Cytoplasm
  Function: Catalyzes the reversible phosphorylation of UMP to UDP.
  Evidence for the pathway: by sequence model

Sub-pathway: CTP from UDP
Step 2 of 2: CTP synthase, gene pyrG (CF0407), UniProt Q254V9, EC 6.3.4.2
  UTP + L-glutamine + ATP + H2O = CTP + L-glutamate + ADP + phosphate + 2 H(+) [RHEA:26426]
  L-glutamine + H2O = L-glutamate + NH4(+) [RHEA:15889]
  UTP + NH4(+) + ATP = CTP + ADP + phosphate + 2 H(+) [RHEA:16597]
  Regulation: Allosterically activated by GTP, when glutamine is the substrate; GTP has no effect on the reaction when ammonia is the substrate. The allosteric effector GTP functions by stabilizing the protein conformation that binds the tetrahedral intermediate(s) formed during glutamine hydrolysis. Inhibited by the product CTP, via allosteric rather than competitive inhibition.
  Function: Catalyzes the ATP-dependent amination of UTP to CTP with either L-glutamine or ammonia as the source of nitrogen. Regulates intracellular CTP levels through interactions with the four ribonucleotide triphosphates.
  Evidence for the pathway: by sequence model
